methyl 3, 5-O-dicaffeoylquinate
Mus musculus, Comparative Toxicogenomics Database, MeSH C538691

Methyl 3, 5-O-dicaffeoylquinate results in increased phosphorylation of protein:
- Mapk1, Mapk3 (PMID 22705713)

Methyl 3, 5-O-dicaffeoylquinate results in decreased expression of mRNA:
- Mitf, Tyr (PMID 22705713)

Methyl 3, 5-O-dicaffeoylquinate results in decreased expression of protein:
- Mitf (PMID 22705713)

Methyl 3, 5-O-dicaffeoylquinate results in decreased activity of protein:
- Tyr (PMID 22705713)
